Organisms with evidence: Arabidopsis thaliana
Source: PlantCyc 17.0

Reaction steps:
1. 3 (E)-4-coumaroyl-CoA + spermidine => 3 H+ + tricoumaroyl spermidine + 3 coenzyme A (EC 2.3.1)
   enzyme: spermidine:4-coumaroyl-CoA N-acyltransferase [Arabidopsis thaliana], encoded by AT2G19070; evidence: PMID 19077165. Note: At2G19070 was expressed in E. coli, purified and analyzed for enzyme activity. The recombinant enzyme was shown to specifically acylate spermidine. Neither putrescine nor spermine were effectively acylated. Several hydroxycinnamoyl-CoAs were found to be effective acyl donors. Among them, feruloyl-CoA appeared to be the most preferred donor, followed by caffeoyl-CoA, coumaroyl-CoA and cinnamoyl-CoA. Sinapoyl-CoA was a poor acyl donor and hydroxyferuloyl-CoA was not accepted by the enzyme. At2G19070 is specifically expressed in the anther tapetum cell layers. It is transcriptionally regulated by MS1 (male sterile 1). Mutations in At2G19070 had an impact on pollen grain autofluorescence and pollen wall development.
2. tricoumaroyl spermidine + a reduced [NADPH-hemoprotein reductase] + dioxygen => tricaffeoyl spermidine + an oxidized [NADPH-hemoprotein reductase] + H2O (EC 1.14.14)
   enzyme: tricoumaroyl spermidine hydroxylase [Arabidopsis thaliana], encoded by AT1G74540; evidence: PMID 19762055. Note: Metabolite profiles were compared between a T-DNA insertion knock-out line of CYP98A8 and the wild type plants. In the mutant, the production of trihydroxyferuloyl spermidine and dihydroxyferuloylsinapoyl spermidine was replaced by triferuloyl spermidine, which suggested CYP98A8 functions in the hydroxylation of triferuloyl spermidine. Similarly, increased accumulation of tricoumaroyl spermidine was found in the mutant, indicating that CYP98A8 is also involved in the hydroxylation step of tricoumaroyl spermidine.
   enzyme: tricoumaroylspermidine meta-hydroxylase [Arabidopsis thaliana], encoded by CYP98A9 (AT1G74550); evidence: PMID 19779199. Note: CYP98A9 is a member of the cytochrome p450 family of enzymes. Several lines of evidence including analysis of mutant plants with reduced and elevated levels of CYP98A9 and characterization of the recombinant CYP98A9 enzyme suggest that this enzyme catalyzes the meta attachment of hydroxyl residues to any of the phenolic rings of tricoumaroyl spermidine. Interestingly, although the reaction catalyzed by this enzyme is depicted as a single step, there is evidence that CYP98A9 releases a mono- and a di-hydroxylated intermediate that can be subject to methylation. CYP98A9 participates in the formation of N1,N5-di(hydroxyferuloyol)- N10-sinapoylspermidine, an important constituent of pollen. This gene appears to be expressed in young flower buds and inflorescence tips with notably high levels of expression in the tapetum and pollen. It is also expressed in root tips.
3. 3 (E)-caffeoyl-CoA + spermidine => 3 H+ + 3 coenzyme A + tricaffeoyl spermidine (EC 2.3.1)
   enzyme: spermidine:caffeoyl-CoA N-acyltransferase [Arabidopsis thaliana], encoded by AT2G19070; evidence: PMID 19077165. Note: At2G19070 was expressed in E. coli, purified and analyzed for enzyme activity. The recombinant enzyme was shown to specifically acylate spermidine. Neither putrescine nor spermine were effectively acylated. Several hydroxycinnamoyl-CoAs were found to be effective acyl donors. Among them, feruloyl-CoA appeared to be the most preferred donor, followed by caffeoyl-CoA, coumaroyl-CoA and cinnamoyl-CoA. Sinapoyl-CoA was a poor acyl donor and hydroxyferuloyl-CoA was not accepted by the enzyme. At2G19070 is specifically expressed in the anther tapetum cell layers. It is transcriptionally regulated by MS1 (male sterile 1). Mutations in At2G19070 had an impact on pollen grain autofluorescence and pollen wall development.
4. 3 S-adenosyl-L-methionine + tricaffeoyl spermidine => 3 H+ + triferuloyl spermidine + 3 S-adenosyl-L-homocysteine (EC 2.1.1)
   enzyme: tricaffeoyl spermidine O-methyltransferase [Arabidopsis thaliana], encoded by AT1G67990; evidence: PMID 19077165. Note: At1G67990 was expressed in E. coli, purified and analyzed for enzyme activity. The recombinant enzyme was found to catalyze the methylation of caffeoyl-CoA, trihydroxyferuloyl spermidine and tricaffeoyl spermidine. Mono- and di-methylated intermediates were identified, in addition to the tri-methylated products. It is noteworthy that although in vitro enzyme assays detected At1G67990 activity with tricaffeoyl spermidine, there may be other unknown methyltransferases involved in the O-methylation of tricaffeoyl spermidine in vivo. This was indicated in At1G67990 RNAi silenced mutants, where trihydroxyferuloyl spermidine was increasingly accumulated, but no accumulation of tricaffeoyl spermidine was found.
   follows step 2
5. 3 feruloyl-CoA + spermidine => 3 H+ + 3 coenzyme A + triferuloyl spermidine (EC 2.3.1)
   enzyme: spermidine:feruloyl-CoA N-acyltransferase [Arabidopsis thaliana], encoded by AT2G19070; evidence: PMID 19077165. Note: At2G19070 was expressed in E. coli, purified and analyzed for enzyme activity. The recombinant enzyme was shown to specifically acylate spermidine. Neither putrescine nor spermine were effectively acylated. Several hydroxycinnamoyl-CoAs were found to be effective acyl donors. Among them, feruloyl-CoA appeared to be the most preferred donor, followed by caffeoyl-CoA, coumaroyl-CoA and cinnamoyl-CoA. Sinapoyl-CoA was a poor acyl donor and hydroxyferuloyl-CoA was not accepted by the enzyme. At2G19070 is specifically expressed in the anther tapetum cell layers. It is transcriptionally regulated by MS1 (male sterile 1). Mutations in At2G19070 had an impact on pollen grain autofluorescence and pollen wall development.
6. triferuloyl spermidine + dioxygen + a reduced [NADPH-hemoprotein reductase] => trihydroxyferuloyl spermidine + H2O + an oxidized [NADPH-hemoprotein reductase] (EC 1.14.14)
   enzyme: triferuloyl spermidine hydroxylase [Arabidopsis thaliana], encoded by AT1G74540; evidence: PMID 19762055. Note: Metabolite profiles were compared between a T-DNA insertion knock-out line of CYP98A8 and the wild type plants. In the mutant, the production of trihydroxyferuloyl spermidine and dihydroxyferuloylsinapoyl spermidine was replaced by triferuloyl spermidine, which suggested CYP98A8 functions in the hydroxylation of triferuloyl spermidine. Similarly, increased accumulation of tricoumaroyl spermidine was found in the mutant, indicating that CYP98A8 is also involved in the hydroxylation step of tricoumaroyl spermidine.
   follows step 4
7. S-adenosyl-L-methionine + trihydroxyferuloyl spermidine => H+ + dihydroxyferuloyl-sinapoyl spermidine + S-adenosyl-L-homocysteine (EC 2.1.1)
   enzyme: trihydroxyferuloyl spermidine O-methyltransferase [Arabidopsis thaliana], encoded by AT1G67990; evidence: PMID 19077165. Note: At1G67990 was expressed in E. coli, purified and analyzed for enzyme activity. The recombinant enzyme was found to catalyze the methylation of caffeoyl-CoA, trihydroxyferuloyl spermidine and tricaffeoyl spermidine. Mono- and di-methylated intermediates were identified, in addition to the tri-methylated products. It is noteworthy that although in vitro enzyme assays detected At1G67990 activity with tricaffeoyl spermidine, there may be other unknown methyltransferases involved in the O-methylation of tricaffeoyl spermidine in vivo. This was indicated in At1G67990 RNAi silenced mutants, where trihydroxyferuloyl spermidine was increasingly accumulated, but no accumulation of tricaffeoyl spermidine was found.

Genes (4): AT2G19070, AT1G74540, CYP98A9, AT1G67990

This is the pathway spermidine hydroxycinnamic acid conjugates biosynthesis

Identifier: PWY-6442
Pathway class: Nitrogen-Containing Secondary Compound Biosynthesis
Expected taxonomic range: Viridiplantae
References: PMID 19077165, 19762055

Summary:
Polyamine hydroxycinnamic acid conjugates (polyamine phenylpropanoid conjugates) belong to the larger group of hydroxycinnamic acid amides. Polyamine conjugates have been identified in flowers of many plant species. Their exact role has not been proved. They may offer pollen grains protection against environmental stresses such as UV irradiation as well as pathogen attack. The accumulation of polyamine conjugates in pollen has also been associated with fertility. Dihydroxyferuloyl-sinapoyl spermidine is the predominant polyamine conjugate found in Arabidopsis flowers buds [PMID 19077165]. The biosynthetic pathway leading to this spermidine conjugate has only been proposed recently. Biochemical and genetic data demonstrated the involvement of a spermidine hydroxycinnamoyl transferase (SHT), an O-methyltransferase (TSM1), and a cytochrome P450 monooxygenase (CYP98A8). Similar gene expression profiles were found for SHT, TSM1 and CYP98A8.
